taar13a (ZFIN:ZDB-GENE-070424-256)
GO-CAM causal activity model. Organism: Danio rerio.

Annotated activities:
- taar13a has histamine receptor activity [PMID 26519734]